BioModels MODEL7743315447: Radulescu2008_NFkB_hierarchy_M_6_10_15

Publication: PMID 18854041

NFkB model M(6,10,15)
This is a model of NFkB pathway functioning from hierarchy of models of decreasing complexity, created to demonstrate application of model reduction methods proposed in
Radulescu O, Gorban A., Zinovyev A., Lilienbaum. A. Robust simplifications of multiscale models in systems biology. Manuscript submitted.
The models are provided in CellDesigner v3.5 format. The name of the model M(x,y,z) should be deciphered as following:
x - number of species y - number of reactions z - number of parameters
Simulation protocol: The model can be simulated in CellDesigner directly, or in any simulator supporting events. The simulation period should be set up in 40 hours (t=144000 sec). The 'signal' event applies signal to the pathway at the moment t=20 hours=72000 sec.
For additional information please contact Andrei.Zinovyev at curie.fr

Compartments: default; nucleus

Species
- IKBA [nucleus]: symbol s121; gene; initial 0; fixed
- sa13_degraded [default]: symbol s122; degraded; initial 0; fixed
- sa12_degraded [default]: symbol s124; degraded; initial 0; fixed
- mRNAIKBA [default]: symbol s125; rna; initial 0
- A20 [nucleus]: symbol s126; gene; initial 0; fixed
- mRNAA20 [default]: symbol s127; rna; initial 0
- A20 [default]: symbol s128; protein; initial 0
- NFKB.IKBA [default]: symbol s135; complex; initial 0.06
- sa96_degraded [default]: symbol s153; degraded; initial 0; fixed
- sa97_degraded [default]: symbol s154; degraded; initial 0; fixed
- IkB_alpha [default]: symbol s160; protein; initial 0
- NFKB [nucleus]: symbol s164; complex; initial 0

Reactions
1. re44 (transcriptional activation): IKBA [nucleus] => mRNAIKBA [default]
   catalyst: NFKB [nucleus]
   rate = k26 * s164
2. re45: mRNAIKBA [default] => sa12_degraded [default]
   rate = k27 * s125
3. re46: IkB_alpha [default] => sa13_degraded [default]
   catalyst: NFKB.IKBA [default]
   inhibitor: A20 [default]
   rate = k21p1 * s160 * s135 / ((k21p2 + s160) * (k21p3 + s128))
4. re47 (translational activation): mRNAIKBA [default] => IkB_alpha [default] + mRNAIKBA [default]
   rate = k22 * s125
5. re48 (transcriptional activation): A20 [nucleus] => mRNAA20 [default]
   catalyst: NFKB [nucleus]
   rate = k19 + k20 * s164
6. re61 (translational activation): mRNAA20 [default] => A20 [default] + mRNAA20 [default]
   rate = k16 * s127
7. re70: mRNAA20 [default] => sa96_degraded [default]
   rate = k17 * s127
8. re71: A20 [default] => sa97_degraded [default]
   rate = k18 * s128
9. re73 (transport): NFKB.IKBA [default] => 5 NFKB [nucleus]
   catalyst: IkB_alpha [default]
   inhibitor: A20 [default]
   rate = k15p1 * s135 / ((k15p2 + s160) * (k15p3 + s128))
10. re74 (heterodimer association): 5 NFKB [nucleus] + IkB_alpha [default] => NFKB.IKBA [default]
   rate = k14p1 * s164 * s160 / (k14p2 + s164)

Parameters
k1 = 0.0025; k2 = 0.000125; k3 = 2.5e-06; k4 = 0.1; k5 = 0.0015; k6 = 0.000125; k7 = 0.2; k8 = 0.1; k9 = 1; k10 = 0.1; k11 = 0.000125; k12 = 2e-05
kf13 = 18.4; kr13 = 0; kf14 = 18.4; kr14 = 0; kf15 = 0.0025; kr15 = 0; k16 = 0.5; k17 = 0.0004; k18 = 0.0003; k20 = 5e-07; k19 = 0; k21 = 0.0001
k22 = 0.5; kf23 = 0.001; kr23 = 0.0005; k27 = 0.0004; kf28 = 0.01; kr28 = 0; k26 = 5e-07; k15p1 (=kf15*k3*k9/k4/kf13) = 3.397e-09; k15p2 (=kf15/kf13) = 0.0001359; k15p3 (=k5/k4) = 0.015; k21p1 (=k3*k9/k4) = 2e-05; k21p2 (=kf15/kf13) = 0.0001359
k21p3 (=k5/k4) = 0.015; kv (cytoplasm/nucleus volume ratio) = 5; k14p1 (=kf23) = 0.001; k14p2 (=kv*kr23/kf14) = 0.0001359